Kif11: innate immunity interactions
Curated in InnateDB. Organism: Mus musculus.

Eed interacts with Kif11 (physical association). coimmunoprecipitation, stem cell, embryo, PMID 24457600; affinity chromatography technology, PMID 24457600